Biosynthetic sequence to 1 in I
Dissimilar Reactions and Enzymes for Psilocybin Biosynthesis in Inocybe and Psilocybe Mushrooms. Tim Schäfer, et al. Angew Chem Int Ed Engl. 2025 Sep 21;64(46). PMC12603985, S2

Biosynthetic sequence to 1 in I. corydalina. The experimentally proven pathway to 1 and its branch to baeocystin (3) as a major product (dashed red frame) and to norbaeocystin (8) as a trace product are shown. The reaction catalyzed by IpsH is deduced from the substrate specificities of the other enzymes. Also shown are routes that are unfeasible out of theoretical considerations or due to the enzymes’ substrate specificities
